Pathway: acetyl-CoA biosynthesis
Organism: Streptococcus pyogenes serotype M18 (strain MGAS8232)

Class: Metabolic intermediate biosynthesis

Sub-pathway: acetyl-CoA from acetate
Step 1 of 2: Acetate kinase, gene ackA (spyM18_0111), UniProt Q8P2X6, EC 2.7.2.1
  acetate + ATP = acetyl phosphate + ADP [RHEA:11352]
  Cofactors: Mg(2+), Mn(2+)
  Location: Cytoplasm
  Evidence for the pathway: by sequence model
